17-desoxyestradiol
Homo sapiens, Comparative Toxicogenomics Database, MeSH C035702

17-desoxyestradiol binds to protein:
- SHBG (PMID 25349334)
